Pathway: GMP biosynthesis
Organism: Methanosphaera stadtmanae (strain ATCC 43021 / DSM 3091 / JCM 11832 / MCB-3)

Class: Purine metabolism

Sub-pathway: GMP from XMP (L-Gln route)
Step 1 of 1: GMP synthase [glutamine-hydrolyzing] subunit A, gene guaAA (Msp_1311), UniProt Q2NER5, EC 6.3.5.2
  XMP + L-glutamine + ATP + H2O = GMP + L-glutamate + AMP + diphosphate + 2 H(+) [RHEA:11680]
  Evidence for the pathway: by sequence model
